Hedgehog ligand biogenesis

Organism: Homo sapiens
Source: Reactome R-HSA-5358346

Mammalian genomes encode three Hedgehog ligands, Sonic Hedgehog (SHH), Indian Hedgehog (IHH) and Desert Hedgehog (DHH). These secreted morphogens can remain associated with lipid rafts on the surface of the secreting cell and affect developmental processes in adjacent cells. Alternatively, they can be released by proteolysis or packaging into vesicles or lipoprotein particles and dispersed to act on distant cells. SHH activity is required for organization of the limb bud, notochord and neural plate, IHH regulates bone and cartilage development and is partially redundant with SHH, and DHH contributes to germ cell development in the testis and formation of the peripheral nerve sheath (reviewed in Pan et al, 2013).
Despite divergent biological roles, all Hh ligands are subject to proteolytic processing and lipid modification during transit to the surface of the secreting cell (reviewed in Gallet, 2011). Precursor Hh undergoes autoproteolytic cleavage mediated by the C-terminal region to yield an amino-terminal peptide Hh-Np (also referred to as Hh-N) (Chen et al, 2011). No other well defined role for the C-terminal region of Hh has been identified, and the secreted Hh-Np is responsible for all Hh signaling activity. Hh-Np is modified with cholesterol and palmitic acid during transit through the secretory system, and both modifications contribute to the activity of the ligand (Porter et al, 1996; Pepinsky et al, 1998; Chamoun et al, 2001).
At the cell surface, Hh-Np remains associated with the secreting cell membrane by virtue of its lipid modifications, which promote clustering of Hh-Np into lipid rafts (Callejo et al, 2006; Peters et al, 2004). Long range dispersal of Hh-Np depends on the untethering of the ligand from the membrane through a variety of mechanisms. These include release of monomers through the combined activity of the transmembrane protein Dispatched (DISP2) and the secreted protein SCUBE2, assembly into soluble multimers or apolipoprotein particles or release on the surface of exovesicles (Vyas et al, 2008; Tukachinsky et al, 2012; Chen 2004; Zeng et al, 2001; reviewed in Briscoe and Therond, 2013).
PMID: 21357747, 9593755, 16396909, 8824192, 11486055, 23719536, 18585355, 22902404, 23565096, 15075292, 15163793, 21257310, 11395778

Part of: Signaling by Hedgehog
Child pathways:
- Release of Hh-Np from the secreting cell

Steps in order:

Step 1: Glycosylation of Hh
Reaction: Hh precursors => NglycoAsn-Hh precursors
Compartment: endoplasmic reticulum lumen
Proteomic studies show that the C-termini of SHH and IHH are N-glycosylated (Liu et al, 2005). A N278A mutant of SHH does not undergo cholesterol-mediated autoproteolysis suggesting that glycosylation is a prerequisite for this processing step (Huang et al, 2013).
Where:
  Hh precursors = any of 2xHC-SHH(24-462), 2xHC-DHH(23-396), IHH precursor {L-cystine (cross-link) at 203}
  2xHC-SHH(24-462): with L-cystine (cross-link) at 198
  2xHC-DHH(23-396): with L-cystine (cross-link) at 199
  NglycoAsn-Hh precursors = any of N4glycoAsn-2xHC-SHH(24-462), N4glycoAsn-2xHC-DHH(23-396), IHH precursor {L-cystine (cross-link) at 203, N4-glycosyl-L-asparagine at 282}
  N4glycoAsn-2xHC-SHH(24-462): with L-cystine (cross-link) at 198, N4-glycosyl-L-asparagine at 278
  N4glycoAsn-2xHC-DHH(23-396): with L-cystine (cross-link) at 199, N4-glycosyl-L-asparagine
PMID: 16335952, 23867461
Next: step 2

Step 2: P4HB forms mixed disulphides with Hh precursors
Reaction: NglycoAsn-Hh precursors + P4HB => NglycoAsn-Hh precursors:P4HB
Compartment: endoplasmic reticulum lumen
Hh ligands undergo a autoproteolytic cleavage mediated by a conserved residue in the C-terminal region to yield an N-terminal fragment destined for further modification and secretion, and a C-terminal fragment that is subsequently degraded by ERAD (reviewed in Gallet, 2011). Recent work has shown that autoproteolytic cleavage of Hh ligands depends on prior formation of an intramolecular disulphide bond between the catalytic cysteine residue and another conserved cysteine residue in the C-terminal region of the precursor (Chen et al, 2011). Mutation of either of these cysteine residues abolishes cleavage, suggesting that the intramolecular disulphide bond is required to establish a catalytically active conformation of the precursor (Chen et al, 2011).
Prior to the autoproteolytic cleavage reaction, the protein disulphide isomerase P4HB is required to reduce the intramolecular disulphide, freeing the catalytic cysteine side chain for nucleophilic attack. Mutational analysis and co-immunoprecipitation studies support a model where the N-terminal CXXC motif of P4HB forms a mixed disulphide with the non-catalytic cysteine residue of the Hh precursor (Chen et al, 2011.
Where:
  NglycoAsn-Hh precursors:P4HB = complex of NglycoAsn-Hh precursors, P4HB
PMID: 21357747, 21257310
Next: step 3

Step 3: Autoproteolytic cleavage of Hh precursors
Reaction: NglycoAsn-Hh precursors:P4HB + CHOL => N-terminal CHOL-Hh fragments + Hh-C + P4HB
Compartment: endoplasmic reticulum lumen
Enzyme or catalyst: NglycoAsn-Hh precursors:P4HB, endopeptidase activity
Autoproteolytic processing of the Hh precursor is essential for the production of active secreted Hh ligand and mutants that disrupt this processing have been identified in the congenital nervous system disorder holoprosencephaly (Traiffort et al, 2004; Maity et al, 2005; Roessler et al, 2009; reviewed in Jiang et al, 2008). Cleavage of Hh occurs through two nucleophilic substitutions. The first step is mediated by the catalytic cysteine residue, which is found in a conserved G-C-F motif. The cysteine side chain attacks the carbonyl carbon of the main peptide chain between the glycine and cysteine residues, replacing the amino group in the peptide backbone with a thioester linkage (Lee et al, 1994; Porter et al, 1995; Porter et al, 1996a, b; Chen et al, 2011). The second step involves nucleophilic attack of the same carbonyl group by cholesterol. This step displaces the C-terminal fragment (Hh-C) of the Hh precursor and results in the formation of the N-terminal fragment (Hh-Np) modified at its C-terminus by an ester linkage with cholesterol (Porter et al, 1996a, b; Chen et al, 2011). Cholesterol modification appears to contribute to further processing and trafficking of the Hh ligand, as engineered forms of vertebrate and fly Hh that lack cholesterol are not efficiently palmitoylated (Pepinsky et al, 1998). Cholesterol also restricts the diffusion of the secreted ligand by interacting with the lipid bilayer of the secreting cell. Consistent with this, aberrant activation of Hh target genes is seen in the absence of cholesterol modification (Peters et al, 2004; Guerrero et al, 2007; Li et al, 2006; Huang et al, 2007).
Where:
  CHOL = cholesterol
  N-terminal CHOL-Hh fragments = any of CHOL-SHH(24-197), CHOL-DHH(23-198), CHOL-IHH(28-202)
  CHOL-SHH(24-197): with glycine cholesterol ester at 197
  CHOL-DHH(23-198): with glycine cholesterol ester at 198
  CHOL-IHH(28-202): with glycine cholesterol ester at 202
  Hh-C = any of N4glycoAsn-SHH(198-462), N4glycoAsn-DHH(199-396), N4glycoAsn-IHH(203-411)
  N4glycoAsn-SHH(198-462): with N4-glycosyl-L-asparagine at 278
  N4glycoAsn-DHH(199-396): with N4-glycosyl-L-asparagine
  N4glycoAsn-IHH(203-411): with N4-glycosyl-L-asparagine at 282
PMID: 21357747, 19081070, 9593755, 19603532, 16282375, 7885476, 8824192, 17126548, 15292211, 7985023, 17507410, 15163793, 16611729, 8689684
Next: step 4, step 9

Step 4: C-terminal Hh fragments are bound by lectins
Reaction: Hh-C [endoplasmic reticulum lumen] + OS9/ERLEC1 [endoplasmic reticulum membrane] => C-terminal Hh fragments:OS9/ERLEC1 [endoplasmic reticulum lumen]
Promotion of the cholesterol-mediated autocleavage reaction is the only well documented role for the C-terminal region of intact Hh (reviewed in Briscoe and Therond, 2013), and recent in vitro studies suggest that the Hh-C fragment generated by autocleavage is subsequently targeted to the endoplasmic reticulum-associated degradation (ERAD) pathway (Chen et al, 2011; Huang et al, 2013). This pathway delivers N-glycosylated ER-resident substrates to a retrotranslocation channel, where they are ubiquitinated and translocated to the cytosol for proteasome-mediated degradation in an ATP-ase dependent fashion (reviewed in Vembar and Brodsky, 2008). Recognition and targettng of ER proteins for the ERAD pathway depends at least in part on modification and binding of the glycosyl groups. Consistent with this, depletion of the lectins OS9 and ERLEC1 abrogates degradation of the Hh-C fragments (Chen et al, 2011). OS9 and ERLEC1 may target Hh-C to the retrotranslocation channel by virtue of their interaction with SEL1, an ER membrane protein with established roles in the ERAD pathway (Christianson et al, 2008; Mueller et al, 2008; Hosokawa et al, 2008; Hosokawa et al, 2009).
Where:
  OS9/ERLEC1 = any of ERLEC1, OS9
  C-terminal Hh fragments:OS9/ERLEC1 = complex of Hh-C, OS9/ERLEC1
PMID: 18502753, 19002207, 18711132, 21357747, 19346256, 18264092, 23867461, 23719536
Next: step 5

Step 5: C-terminal Hh fragments are recruited to SEL1:SYVN1 at the ER membrane
Reaction: SEL1:SYVN1 dimer:DERL2:VCP hexamer [endoplasmic reticulum membrane] + C-terminal Hh fragments:OS9/ERLEC1 [endoplasmic reticulum lumen] => C-terminal Hh fragments:ERLEC/OS9:SEL1:SYVN1dimer:DERL2:VCP hexamer [endoplasmic reticulum membrane]
After binding to OS9/ERLEC1, the Hh C-terminal fragments are recruited to the ER membrane through a lectin-SEL1 interaction. SEL1 is a component of a multiprotein retrotranslocation complex in the ER membrane that also includes the E3 ubiquitin ligase SYVN1 (also known as HRD1; present as a dimer), DERL2 and the hexameric ATPase VCP (Christianson et al, 2008; Hosokawa et al, 2008; Mueller et al, 2008; Chen et al, 2011; Huang et al, 2013; reviewed in Vembar and Brodsky, 2008). Depletion of SEL1, SYVN1, VCP or DERL2 results in the accumulation of the Hh-C in the ER lumen (Chen et al, 2011; Huang et al, 2013).
Where:
  SEL1:SYVN1 dimer:DERL2:VCP hexamer = complex of SEL1L, VCP hexamer, SYVN1 dimer, DERL2
  VCP hexamer = complex of 6 VCP
  SYVN1 dimer = complex of 2 SYVN1(1-617)
  C-terminal Hh fragments:ERLEC/OS9:SEL1:SYVN1dimer:DERL2:VCP hexamer = complex of SEL1:SYVN1 dimer:DERL2:VCP hexamer, C-terminal Hh fragments:OS9/ERLEC1
PMID: 18502753, 18711132, 19002207, 21357747, 18264092, 23867461
Next: step 6

Step 6: SYVN1 ubiquitinates Hh C-terminal fragments
Reaction: C-terminal Hh fragments:ERLEC/OS9:SEL1:SYVN1dimer:DERL2:VCP hexamer [endoplasmic reticulum membrane] + ubiquitin [cytosol] => ub-C-terminal Hh fragments:ERLEC/OS9:SEL1:SYVN1dimer:DERL2:VCP hexamer [endoplasmic reticulum membrane]
Enzyme or catalyst: C-terminal Hh fragments:ERLEC/OS9:SEL1:SYVN1dimer:DERL2:VCP hexamer [endoplasmic reticulum membrane], ubiquitin-protein transferase activity (active unit: SYVN1 dimer) (EC 6.3.2.19)
SYVN1 ubiquitinates Hh-C as part of the retrotranslocon that targets these Hh fragments for degradation through the ERAD pathway. Both depletion of SYVN1 by siRNA and expression of a catalytically inactive form of the enzyme strongly inhibits Hh-C degradation. Consistent with this, a dominant negative version of SYVN1 abrogates the polyubiquitination of Hh-C as assessed by IP-Western from HEK293 cells (Chen et al, 2011).
Where:
  ubiquitin = any of RPS27A(1-76), UBA52(1-76), UBB(1-76), UBB(77-152), UBB(153-228), UBC(1-76), UBC(77-152), UBC(153-228), UBC(229-304), UBC(305-380), UBC(381-456), UBC(457-532), UBC(533-608), UBC(609-684)
  ub-C-terminal Hh fragments:ERLEC/OS9:SEL1:SYVN1dimer:DERL2:VCP hexamer = complex of ub C-terminal Hh fragments, SEL1:SYVN1 dimer:DERL2:VCP hexamer, OS9/ERLEC1
  ub C-terminal Hh fragments = any of ub-N4glycoAsn-SHH(198-462), ub-N4glycoAsn-DHH(199-396), ub-N4glycoAsn-IHH(203-411)
  ub-N4glycoAsn-SHH(198-462): with N4-glycosyl-L-asparagine at 278, ubiquitinylated lysine
  ub-N4glycoAsn-DHH(199-396): with N4-glycosyl-L-asparagine, ubiquitinylated lysine
  ub-N4glycoAsn-IHH(203-411): with N4-glycosyl-L-asparagine at 282, ubiquitinylated lysine
PMID: 21357747
Next: step 7

Step 7: VCP-catalyzed ATP hydrolysis promotes the translocation of Hh-C into the cytosol
Reaction: ub-C-terminal Hh fragments:ERLEC/OS9:SEL1:SYVN1dimer:DERL2:VCP hexamer [endoplasmic reticulum membrane] + 6 H2O [cytosol] + 6 ATP [cytosol] => 6 ADP [cytosol] + SEL1:SYVN1 dimer:DERL2:VCP hexamer [endoplasmic reticulum membrane] + OS9/ERLEC1 [endoplasmic reticulum membrane] + 6 phosphate [cytoplasm] + ub C-terminal Hh fragments [cytosol]
Enzyme or catalyst: ub-C-terminal Hh fragments:ERLEC/OS9:SEL1:SYVN1dimer:DERL2:VCP hexamer [endoplasmic reticulum membrane], ABC-type transporter activity (active unit: VCP hexamer)
The ATPase activity of VCP is required for the retrotranslocation of Hh-C across the ER membrane (Chen et al, 2011). Although in this pathway, the VCP hexamer is shown as part of the SEL1:SYVN1:DERL2 retrotranslocon, the details, order of events and even the full complement of protein players in this process are not known. In yeast, the VCP homologue Cdc48 is associated with two additional proteins Ufd1 and Npl4 -both of which are also conserved in mammals- and this complex interacts with several ER components including derlins and the yeast SYVN1 homologue, Hrd1 (reviewed in Vembar and Brodsky, 2009). Consistent with the yeast data, VCP interacts with DERL2 by co-immunoprecipitation in HEK293 cells (Huang et al, 2013).
PMID: 19002207, 21357747, 23867461
Next: step 8

Step 8: Hh C-terminal fragments are degraded by the proteasome
Reaction: ub C-terminal Hh fragments => ubiquitin
Compartment: cytosol
Enzyme or catalyst: 26S proteasome, endopeptidase activity
After retrotranslocation to the cytosol, Hh-C is degraded by the proteasome (Chen et al, 2011; Huang et al, 2013).
Where:
  26S proteasome = complex of 20S CP, 19S regulatory particle
  20S CP = complex of 2 20S CP inner ring, 2 20S CP outer ring
  20S CP inner ring = complex of PSMB3, PSMB7, PSMB5, PSMB6, PSMB4, PSMB2, PSMB1
  20S CP outer ring = complex of PSMA6, PSMA3, PSMA7, PSMA1, PSMA5, PSMA2, PSMA4
  19S regulatory particle = complex of 19S RP lid, 19S RP base
  19S RP lid = complex of PSMD8, LP2
  LP2 = complex of 19S RP Lid Module 1, 19S RP LP3
  19S RP Lid Module 1 = complex of PSMD11, RPN8:RPN5:RPN9:RPN11
  RPN8:RPN5:RPN9:RPN11 = complex of PSMD14, PSMD7, PSMD12, PSMD13
  19S RP LP3 = complex of PSMD6, PSMD3, SEM1
  19S RP base = complex of ADRM1, PSMD1, RPT5:RPT4, PSMC2:PSMC1:PSMD2, RPT3:RPT6
  RPT5:RPT4 = complex of PSMC6, PSMC3
  PSMC2:PSMC1:PSMD2 = complex of RPT1:RPT2, PSMD2
  RPT1:RPT2 = complex of PSMC1, PSMC2
  RPT3:RPT6 = complex of PSMC5, PSMC4
PMID: 21357747, 23867461

Step 9: HHAT palmitoylates Hh N-terminal fragment
Reaction: N-terminal CHOL-Hh fragments + Palmitoyl-CoA => CHOL-N-palmitoyl-L-cysteine Hh + CoA-SH
Compartment: endoplasmic reticulum lumen
Enzyme or catalyst: HHAT [endoplasmic reticulum membrane], obsolete O-acyltransferase activity (EC 2.3.1)
In addition to being modified by cholesterol at its C-terminal end, the N-terminal fragment of Hh (Hh-Np) is also palmitoylated by the O-acyltransferase HHAT (Pepinsky et al, 1998; Charmoun et al 2001; Chen et al, 2004; Hardy and Resh, 2007). HHAT-mediated palmitoylation of Hh can be recapitulated in vitro and in vivo, and the cholesterol- and palmitoyl-modified N-terminal fragment represents the predominant secreted form of Hh in vivo (Buglino and Resh, 2008; Buglino and Resh, 2010; Taipale et al, 2000). Mutation or depletion of the HHAT enzyme and mutation of the palmitoyl acceptor cysteine in Hh itself abrogates palmitoylation of the ligand and reduces Hh signaling (Chen et al, 2004; Chamoun et al, 2001; Pepinsky et al, 1998; Callier et al, 2014).
Where:
  CHOL-N-palmitoyl-L-cysteine Hh = any of CHOL-N-palmitoyl-L-cysteine-SHH(24-197), CHOL-N-palmitoyl-L-cysteine-DHH(23-198), CHOL-N-palmitoyl-L-cysteine-IHH(28-202)
  CHOL-N-palmitoyl-L-cysteine-SHH(24-197): with glycine cholesterol ester at 197, N-palmitoyl-L-cysteine at 24
  CHOL-N-palmitoyl-L-cysteine-DHH(23-198): with glycine cholesterol ester at 198, N-palmitoyl-L-cysteine at 23
  CHOL-N-palmitoyl-L-cysteine-IHH(28-202): with glycine cholesterol ester at 202, N-palmitoyl-L-cysteine at 28
  CoA-SH = coenzyme A(4-)
PMID: 24784881, 9593755, 20585641, 10984056, 15075292, 11486055, 23112049, 18534984
Next: step 10

Step 10: Hh-Np traffics to the plasma membrane
Reaction: CHOL-N-palmitoyl-L-cysteine Hh [endoplasmic reticulum lumen] => CHOL-N-palmitoyl-L-cysteine Hh [plasma membrane]
Hh-Np traffics to the plasma membrane where it may cluster in lipid rafts. Cholesterol modification is thought to contribute to this transit and targeting, possibly by promoting interaction with the lipid raft components caveolin and flotillin2, although this has not been demonstrated in mammalian cells (reviewed in Gallet, 2011). Cholesterol and lipid modification also impact the effective signaling range of the secreted ligand: due to the hydrophobic nature of these modifications, Hh-Np remains closely associated with the plasma membrane of the secreting cell, where it is competent for short-range signaling to adjacent cells. Long-range signaling depends on a number of possible mechanisms to extract the ligand from the secreting cell, including oligomerization of ligand into micelle-like structures, cleavage of the C-terminal cholesterol moiety by metalloproteases, or interaction with additional factors that help promote release from the plasma membrane (reviewed in Gallet, 2011; Briscoe and Therond, 2013).
PMID: 21257310, 23719536
Leads on, in another pathway, to: Hh-Np binds GPC5 (in Release of Hh-Np from the secreting cell); Hh-Np is cleaved by ADAM17 to promote ligand shedding (in Release of Hh-Np from the secreting cell); Hh-Np binds to DISP2 (in Release of Hh-Np from the secreting cell)

Genes (sub-pathways included) (52): ADAM17, ADRM1, DERL2, DHH, DISP2, ERLEC1, GPC5, HHAT, IHH, NOTUM, OS9, P4HB, PSMA1, PSMA2, PSMA3, PSMA4, PSMA5, PSMA6, PSMA7, PSMB1, PSMB2, PSMB3, PSMB4, PSMB5, PSMB6, PSMB7, PSMC1, PSMC2, PSMC3, PSMC4, PSMC5, PSMC6, PSMD1, PSMD11, PSMD12, PSMD13, PSMD14, PSMD2, PSMD3, PSMD6, PSMD7, PSMD8, RPS27A, SCUBE2, SEL1L, SEM1, SHH, SYVN1, UBA52, UBB, UBC, VCP